Pathway: menaquinone biosynthesis
Organism: Rhodopseudomonas palustris (strain TIE-1)

Class: Quinol/quinone metabolism

Sub-pathway: menaquinol from 1,4-dihydroxy-2-naphthoate
Step 2 of 2: Ubiquinone/menaquinone biosynthesis C-methyltransferase UbiE, gene ubiE (Rpal_0086), UniProt B3Q619, EC 2.1.1.163, 2.1.1.201
  a 2-demethylmenaquinol + S-adenosyl-L-methionine = a menaquinol + S-adenosyl-L-homocysteine + H(+) [RHEA:42640]
  a 2-methoxy-6-(all-trans-polyprenyl)benzene-1,4-diol + S-adenosyl-L-methionine = a 5-methoxy-2-methyl-3-(all-trans-polyprenyl)benzene-1,4-diol + S-adenosyl-L-homocysteine + H(+) [RHEA:28286]
  Function: Methyltransferase required for the conversion of demethylmenaquinol (DMKH2) to menaquinol (MKH2) and the conversion of 2-polyprenyl-6-methoxy-1,4-benzoquinol (DDMQH2) to 2-polyprenyl-3-methyl-6-methoxy-1,4-benzoquinol (DMQH2).
  Evidence for the pathway: by sequence model
